A drug

Properties:
- Formula: C23H24N8O3
- Exact mass: 460.1971
- Mol weight: 460.49

Efficacy:
- Anti-inflammatory, Tyrosine kinase 2 inhibitor

Targets:
- TYK2

Pathways of the targets:
- Necroptosis (hsa04217)
- Toll-like receptor signaling pathway (hsa04620)
- NOD-like receptor signaling pathway (hsa04621)
- JAK-STAT signaling pathway (hsa04630)
- Th1 and Th2 cell differentiation (hsa04658)
- Th17 cell differentiation (hsa04659)

The drug described above: Zasocitinib (JAN/USAN/INN)
KEGG drug D12941

Classification:
- Target-based classification of drugs > Protein kinases > Non-receptor tyrosine kinases > JAK family > TYK2

Comment:
- Treatment of plaque psoriasis and psoriatic arthritis

Cross-references:
- CAS: 2272904-53-5
- PubChem: 497621354
- PDB-CCD: ZSB[PDBj]
